SARS-CoV-2 infection and oxidative stress: Pathophysiological insight into thrombosis and therapeutic opportunities
SARS-CoV-2 infection and oxidative stress: Pathophysiological insight into thrombosis and therapeutic opportunities. Mohammad Shah Alam, et al. Cytokine Growth Factor Rev. 2022 Feb;63:44-57. PMC8591899, F6

Antioxidant mechanism of itaconate and its derivatives. Itaconate and its derivatives decrease ROS levels via SDH inhibition and induction of the antioxidant response via activation of the Nrf2 signalling pathway. Moreover, they also increase the expression of activating transcription factor-3 (ATF3) and the ATF3-driven stress response in macrophages to diminish pro-inflammatory cytokine gene expression and mitochondrial stress.

Candidate Mus musculus genes, from OCR of the figure and alias matching: Keap1, 106821731, Atf3
